MNXR147028: L-tryptophan:NADP+ oxidoreductase (deaminating)

Reaction: H(+) (MNXM1) + indole-3-pyruvate (MNXM315) + NH4(+) (MNXM729302) + NADPH (MNXM738702) = NADP(+) (MNXM5) + L-tryptophan (MNXM741553) + H2O (WATER)
Mass and charge balanced.
Compounds:
- H(+) (MNXM1; mnx:PROTON), H, charge 1, SMILES [H+]
- indole-3-pyruvate (MNXM315; chebi:17640), C11H8NO3, charge -1, SMILES O=C([O-])C(=O)CC1=CNC2=C1C=CC=C2
- NH4(+) (MNXM729302; chebi:28938), H4N, charge 1, SMILES [H][N+]([H])([H])[H]
- NADPH (MNXM738702; chebi:57783), C21H26N7O17P3, charge -4, SMILES NC(=O)C1=CN([C@@H]2O[C@H](COP(=O)([O-])OP(=O)([O-])OC[C@H]3O[C@@H](N4C=NC5=C4N=CN=C5N)[C@H](OP(=O)([O-])[O-])[C@@H]3O)[C@@H](O)[C@H]2O)C=CC1
- NADP(+) (MNXM5; chebi:58349), C21H25N7O17P3, charge -3, SMILES NC(=O)C1=CC=C[N+]([C@@H]2O[C@H](COP(=O)([O-])OP(=O)([O-])OC[C@H]3O[C@@H](N4C=NC5=C4N=CN=C5N)[C@H](OP(=O)([O-])[O-])[C@@H]3O)[C@@H](O)[C@H]2O)=C1
- L-tryptophan (MNXM741553; chebi:57912), C11H12N2O2, charge 0, SMILES [NH3+][C@@H](CC1=CNC2=C1C=CC=C2)C(=O)[O-]
- H2O (WATER; mnx:WATER), H2O, charge 0, SMILES [H]O[H]
EC numbers: 1.4.1.19 (tryptophan dehydrogenase)

The same reaction in each source database:
- KEGG R00676 (L-tryptophan:NADP+ oxidoreductase (deaminating)): L-Tryptophan + NADP+ + H2O <=> Indolepyruvate + Ammonia + NADPH + H+
- Rhea 13477: L-tryptophan + NADP(+) + H2O = indole-3-pyruvate + NH4(+) + NADPH + H(+)
- ModelSEED rxn00476 (L-Tryptophan:NADP+ oxidoreductase (deaminating); L-Trp-dehydrogenase; L-tryptophan dehydrogenase; L-tryptophan:NAD(P)+ oxidoreductase (deaminating); NAD(P)+-L-tryptophan dehydrogenase; R00676; TDH; tryptophan dehydrogenase): H2O + NADP + L-Tryptophan = NADPH + NH3 + H+ + Indolepyruvate
